Reaction: thiamine diphosphate + [Dihydrolipoyllysine-residue (2-methylpropanoyl)transferase] S-(2-methylpropanoyl)dihydrolipoyllysine = 2-methyl-1-hydroxypropylthiamine diphosphate + Enzyme N6-(lipoyl)lysine
Not balanced or not checked.
Compounds:
- thiamine diphosphate (MNXM256; chebi:58937), C12H16N4O7P2S, charge -2, SMILES CC1=NC(N)=C(C[N+]2=CSC(CCOP(=O)([O-])OP(=O)([O-])[O-])=C2C)C=N1
- [Dihydrolipoyllysine-residue (2-methylpropanoyl)transferase] S-(2-methylpropanoyl)dihydrolipoyllysine (MNXM737324; keggC:C15977), C12H22NO2S2*, charge 0, SMILES [*]NC(=O)CCCC[C@@H](S)CCSC(=O)C(C)C
- 2-methyl-1-hydroxypropylthiamine diphosphate (MNXM739354; chebi:48522), C16H27N4O8P2S, charge 1, SMILES CC1=NC=C(C[N+]2=C(C(O)C(C)C)SC(CCOP(=O)(O)OP(=O)(O)O)=C2C)C(N)=N1
- Enzyme N6-(lipoyl)lysine (MNXM741250; keggC:C15972), C8H14NOS2*, charge 0, SMILES [*]NC(=O)CCCC[C@@H]1CCSS1

The same reaction in each source database:
- KEGG: 2-Methyl-1-hydroxypropyl-ThPP + Enzyme N6-(lipoyl)lysine <=> [Dihydrolipoyllysine-residue (2-methylpropanoyl)transferase] S-(2-methylpropanoyl)dihydrolipoyllysine + Thiamin diphosphate

Names: 3-methyl-2-oxobutanoate dehydrogenase (2-methylpropanoyl-transferring)
EC numbers: 1.2.4.4 (3-methyl-2-oxobutanoate dehydrogenase (2-methylpropanoyl-transferring))
Source identifiers: KEGG R07600
MetaNetX MNXR111208
